Threonine and Lysine Metabolism in Shigella flexneri 5 str. 8401
Subsystem of iSFV_1184, a genome-scale metabolic model of Shigella flexneri 5 str. 8401. It holds 18 reactions and 18 genes.

- L-Aspartate + ATP <=> 4-Phospho-L-aspartate + ADP in the cytosol. Aspartate kinase (EC 2.7.2.4), encoded by thrA [SFV_0001] or metL [SFV_4010] or lysC [SFV_4189].
- L-Aspartate 4-semialdehyde + NADP+ + Phosphate <=> 4-Phospho-L-aspartate + H+ + NADPH in the cytosol. Aspartate-semialdehyde dehydrogenase (EC 1.2.1.11), encoded by asd [SFV_3442].
- L-Allo-threonine + NADP+ <=> L-2-Amino-3-oxobutanoate + H+ + NADPH in the cytosol. L-allo-threonine dehydrogenase (EC 1.1.1.381), encoded by ydfG [SFV_1551].
- L-2-Amino-3-oxobutanoate + H+ => Aminoacetone + CO2 in the cytosol. L-2-amino-3-oxobutanoate decarboxylation (spontaneous) (EC 1.1.1.381), spontaneous (no gene).
- L-Homoserine + NADP+ <=> L-Aspartate 4-semialdehyde + H+ + NADPH in the cytosol. Homoserine dehydrogenase (NADPH) (EC 1.1.1.3), encoded by metL [SFV_4010] or thrA [SFV_0001].
- L-Aspartate 4-semialdehyde + Pyruvate => 2,3-Dihydrodipicolinate + 2 H2O + H+ in the cytosol. Dihydrodipicolinate synthase, encoded by dapA [SFV_2523].
- 2,3-Dihydrodipicolinate + H+ + NADPH => NADP+ + 2,3,4,5-Tetrahydrodipicolinate in the cytosol. Dihydrodipicolinate reductase (NADPH) (EC 1.3.1.26), encoded by dapB [SFV_0025].
- H2O + Succinyl-CoA + 2,3,4,5-Tetrahydrodipicolinate => CoA + N-Succinyl-2-L-amino-6-oxoheptanedioate in the cytosol. Tetrahydrodipicolinate succinylase (EC 2.3.1.117), encoded by dapD [SFV_0149].
- 2-Oxoglutarate + N-Succinyl-LL-2,6-diaminoheptanedioate <=> L-Glutamate + N-Succinyl-2-L-amino-6-oxoheptanedioate in the cytosol. Succinyldiaminopimelate transaminase (EC 2.6.1.17), encoded by argD [SFV_3365].
- ATP + L-Homoserine => ADP + H+ + O-Phospho-L-homoserine in the cytosol. Homoserine kinase (EC 2.7.1.39), encoded by thrB [SFV_0002].
- H2O + O-Phospho-L-homoserine => Phosphate + L-Threonine in the cytosol. Threonine synthase (EC 4.2.3.1), encoded by thrC [SFV_0003].
- L-Threonine => Acetaldehyde + Glycine in the cytosol. Threonine aldolase (EC 4.1.2.5, 4.1.2.48), encoded by glyA [SFV_2599] or ybjU [SFV_0858].
- H2O + L-Threonine O-3-phosphate => Phosphate + L-Threonine in the periplasm. Phospho-L-threonine phosphatase (periplasmic) (EC 3.1.3), encoded by aphA [SFV_4158].
- L-Allo-threonine => Acetaldehyde + Glycine in the cytosol. L-allo-Threonine Aldolase, encoded by glyA [SFV_2599] or ybjU [SFV_0858].
- H2O + N-Succinyl-LL-2,6-diaminoheptanedioate => LL-2,6-Diaminoheptanedioate + Succinate in the cytosol. Succinyl-diaminopimelate desuccinylase (EC 3.5.1.18), encoded by dapE [SFV_2516].
- LL-2,6-Diaminoheptanedioate <=> Meso-2,6-Diaminoheptanedioate in the cytosol. Diaminopimelate epimerase (EC 5.1.1.7), encoded by dapF [SFV_3690].
- Meso-2,6-Diaminoheptanedioate + H+ => CO2 + L-Lysine in the cytosol. Diaminopimelate decarboxylase (EC 4.1.1.20), encoded by lysA [SFV_2916].
- H+ + L-Lysine => 1,5-Diaminopentane + CO2 in the cytosol. Lysine decarboxylase (EC 4.1.1.18), encoded by ldcC [SFV_0169].

Genes: asd, thrA, metL, lysC, ydfG, lysA, dapB, dapA, dapF, thrB, ldcC, aphA, dapD, glyA, ybjU, thrC, dapE, argD